Defining the Role of Mitochondrial Fission in Corneal Myofibroblast Differentiation
Defining the Role of Mitochondrial Fission in Corneal Myofibroblast Differentiation. Kye-Im Jeon, et al. Invest Ophthalmol Vis Sci. 2022 Apr;63(4):2. PMC8994166, F5

Putative role of mitochondrial fission in early stages of corneal myofibroblast differentiation. TGF-β1 dimerization and ligand binding to its cognate receptor TGF-RII recruits TGF-RI into a heteromeric complex, initiating a signal transduction cascade that can act through canonical and noncanonical pathways. The canonical TGF-β1 signaling pathway requires SMADs, which are directly phosphorylated by TGF-R1, transit to the nucleus, and regulate gene transcription (including a pro-fibrotic repertoire of targets such as a α-SMA, COL1, and t-FN). In contrast, noncanonical, non-SMAD pathways are activated directly by ligand-occupied receptors to modulate downstream effectors, such as p38, AKT, ERK and JNK kinases. Our results suggest that non-canonical AKT, ERK and JNK signaling pathways can modify DRP1, the central mediator of mitochondrial fission, and that TGF-β1 signaling causes a necessary fragmentation of the mitochondrial network early in the fibroblast-to-myofibroblast transition. Moreover, mitochondrial fission appears to reinforce JNK activation. In contrast, p38—although part of the noncanonical TGF-β1 signaling axis—does not appear to influence mitochondrial fission. However, it is important to note that first, our results do not preclude fission-independent roles for AKT, ERK, and JNK in fibrotic decision-making, and second, that neither AKT, ERK, or JNK is absolutely required for TGF-β1–mediated fragmentation, suggesting functional redundancy.

Automatic matches of the figure's words to Homo sapiens gene names (unchecked): OPA1, MFN1, MFN2
Automatic matches of the figure's words to Mus musculus gene names (unchecked): Opa1, Mfn1, Mfn2
